21-Acetyloxy-17-hydroxypregna-1,4-diene-3,20-dione
KEGG compound C15185
Also called: 11-Deoxyprednisone acetate

Properties:
* Formula: C23H30O5
* Exact mass: 386.2093
* Mol weight: 386.4813

Cross-references:
* PubChem: 17396182
* ChEBI: 79702
* NIKKAJI: J2.258.166J
